Dehydroascorbate (cpd00335) in ModelSEED biochemistry

formula C6H6O6, charge 0, mass 174.0; SMILES O=C1O[C@H]([C@@H](O)CO)C(=O)C1=O; InChIKey SBJKKFFYIZUCET-JLAZNSOCSA-N

Synonyms: Dehydroascorbic acid; L-Dehydroascorbate; L-Dehydroascorbic acid; L-dehydro-ascorbate; dehydroascorbic acid; dehydroascorbide

KEGG C05422; MetaCyc L-DEHYDRO-ASCORBATE; BiGG dhdascb

Formed in:
- O2 + 2 L-Ascorbate + 2 H+ => 2 H2O + 2 Dehydroascorbate (rxn00028, EC 1.10.3.3)
- H2O2 + L-Ascorbate + H+ => 2 H2O + Dehydroascorbate (rxn00444, EC 1.11.1.11)
- O2 + L-Ascorbate + H+ + Dopamine => H2O + Dehydroascorbate + Arterenol (rxn01839, EC 1.14.17.1)
- 3 H+ + 2 Ascorbate radical => L-Ascorbate + Dehydroascorbate (rxn02280, EC 1.11.1.11)
- L-Ascorbate + H+ + Violaxanthin <=> H2O + Dehydroascorbate + Antheraxanthin (rxn04962, EC 1.10.99.3)
- L-Ascorbate + H+ + Antheraxanthin <=> H2O + Dehydroascorbate + Zeaxanthin (rxn04963, EC 1.10.99.3)
- O2 + L-Ascorbate + H+ + 1-Aminocyclopropane-1-carboxylate => 2 H2O + CO2 + HCN + Dehydroascorbate + Ethylene (rxn04992, EC 1.14.17.4)
- Ascorbate radical + A <=> Dehydroascorbate + AH2 (rxn06337)
- O2 + L-Ascorbate + H+ + Peptidylglycine <=> H2O + Dehydroascorbate + Peptidyl(2-hydroxyglycine) (rxn06524, EC 1.14.17.3)
- L-Ascorbate + H+ + 2 Cytochrome c3+ <=> 2 Cytochrome c2+ + Dehydroascorbate (rxn07494, EC 1.3.2.3)
- 2 Ascorbate radical + A <=> 2 Dehydroascorbate + AH2 (rxn14128)
- O2 + L-Ascorbate + Protein-Glycines <=> H2O + Dehydroascorbate + CPD-8528 (rxn20516, EC 1.14.17.3)
- dehydroascorbate (bicyclic form) => H2O + Dehydroascorbate (rxn23211)
- L-Ascorbate + 2 Cytochromes-C-Oxidized <=> H+ + Dehydroascorbate + 2 Cytochromes-C-Reduced (rxn23225)
- L-Galactono-1,4-lactone + 4 Cytochromes-C-Oxidized <=> 4 H+ + Dehydroascorbate + 4 Cytochromes-C-Reduced (rxn23448, EC 1.3.2.3)
- 2 L-Ascorbate + 2 H+ + Violaxanthin <=> 2 H2O + 2 Dehydroascorbate + Zeaxanthin (rxn23449, EC 1.10.99.3)
- O2 + L-Ascorbate + H+ + Portulacaxanthin II => H2O + Dehydroascorbate + Dopaxanthin (rxn24959, EC 1.14.18.-)
- O2 + L-Ascorbate + 1-Aminocyclopropane-1-carboxylate <=> CO2 + HCN + Dehydroascorbate + Ethylene (rxn30664)
- O2 + 2 L-Ascorbate <=> 2 Dehydroascorbate (rxn30720)
- H2O2 [inside] + L-Ascorbate [outside] + H+ [inside] => 2 H2O [inside] + Dehydroascorbate [outside] (rxn31205, EC 1.11.1.11)
- O2 + L-Ascorbate + 3 H+ => 2 H2O + Dehydroascorbate (rxn31384)
- H2O2 + L-Ascorbate => H2O + 2 H+ + Dehydroascorbate (rxn31399)
- L-Ascorbate + Cytochrome c3+ <=> Cytochrome c2+ + Dehydroascorbate (rxn31523)
- Dehydroascorbate [inside] <=> Dehydroascorbate [outside] (rxn33215)
- L-Ascorbate + 2 Cytochromes-C-Oxidized <=> 2 H+ + 2 Cytochrome c2+ + Dehydroascorbate (rxn33348, EC 1.3.2.3)
- L-Gulonolactone + 4 Cytochromes-C-Oxidized <=> 4 H+ + Dehydroascorbate + 4 Cytochromes-C-Reduced (rxn42385, EC 1.3.2.-)
- L-Ascorbate + H+ => 2 GSH + Dehydroascorbate (rxn45528, EC 1.8.5.1)
Consumed in:
- 2 GSH + Dehydroascorbate <=> L-Ascorbate + H+ + Oxidized glutathione (rxn00821, EC 1.8.5.1)
- H2O + Dehydroascorbate <=> H+ + 2,3-Dioxo-L-gulonate (rxn03275, EC 3.1.1.17)
- Dehydroascorbate + TSH <=> L-Ascorbate + H+ + TSST (rxn12048)
- NADPH + Dehydroascorbate <=> NADP + L-Ascorbate (rxn21280)
- Dehydroascorbate => H2O2 + L-Ascorbate (rxn30721)
- O2 + 2 Dehydroascorbate => 2 H+ + 2 2,3-cyclic oxalyl theronolactone (rxn42905)